Class: voltage-gated ion channel

Ligands:
- Endogenous: 12S-HPETE (activator, agonist; pEC50 5.1; rat; PMID 10823958)
- Endogenous: 5S-HETE (activator, non-selective; human)
- Endogenous: 5S-HPETE (activator, agonist; pEC50 5.0; rat; PMID 10823958)
- Endogenous: H+ (activator, non-selective; pEC50 5.4; human; at 37°C)
- Endogenous: LTB4 (activator, agonist; pEC50 4.9; rat; PMID 10823958)
- Endogenous: anandamide (activator, activation; pEC50 5.0; human; PMID 12761211)
- Endogenous: anandamide (activator, agonist; pEC50 5.3; rat; PMID 10440374)
- Endogenous: anandamide (activator, agonist; pEC50 5.9; human; PMID 10694225)
- Approved drug: capsaicin (activator, agonist, non-selective; pEC50 7.5; human; PMID 15306801)
- Approved drug: capsaicin (activator, agonist; pEC50 8.0; mouse; PMID 15489017)
- Approved drug: capsaicin (activator, agonist; pEC50 6.1; rat; PMID 9349813)
- Approved drug: zucapsaicin (activator, activation; pEC50 7.6; human; PMID 31702924)
- 2-APB (activator, agonist; pEC50 3.7-3.9; mouse; PMID 15194687)
- DkTx (activator, activation, selective; pEC50 6.6; rat; PMID 20510930)
- PPAHV (activator, agonist; pEC50 5.0-5.5; rat; PMID 11226139)
- RhTx (activator, activation; pEC50 6.3; human; PMID 26420335)
- [3H]resiniferatoxin (activator, activation, non-selective; human)
- allicin (activator, agonist; pEC50 3.9-4.6; rat; PMID 15916949)
- arvanil (activator, agonist; pEC50 9.6; mouse; PMID 15489017)
- camphor (activator, non-selective; human)
- diphenylboronic anhydride (activator, non-selective; human)
- olvanil (activator, agonist; pEC50 8.1; rat; PMID 10864900)
- olvanil (activator, agonist, selective; pEC50 7.7; human; PMID 11301059)
- olvanil (activator, agonist; pEC50 8.4; mouse; PMID 15489017)
- phenylacetylrinvanil (activator, non-selective; human; PMID 15356216)
- piperine (activator, agonist; pEC50 4.4-5.0; human; PMID 15685214)
- resiniferatoxin (activator, agonist; pEC50 7.5; rat; PMID 9349813)
- resiniferatoxin (activator, agonist; pEC50 9.8; mouse; PMID 15489017)
- resiniferatoxin (activator, agonist, non-selective; pEC50 8.4; human; PMID 11301059)
- vanillotoxin-1 (activator, agonist; pEC50 5.0; rat; PMID 17093448)
- vanillotoxin-2 (activator, agonist; pEC50 5.9; rat; PMID 17093448)
- vanillotoxin-3 (activator, agonist; pEC50 6.3; rat; PMID 17093448)
- MRS-1477 (allosteric modulator, positive; human; PMID 22005042)
- s-RhTx (allosteric modulator, positive; pEC50 6.1; human; PMID 36596769)
- asivatrep (antagonist; pIC50 8.2; rat)
- 2-APB (channel blocker, non-selective; human)
- 5'-iodoresiniferatoxin (channel blocker, non-selective; pIC50 8.4; human)
- 6-iodo-nordihydrocapsaicin (channel blocker, non-selective; pIC50 8.0; human)
- A-1165442 (channel blocker, antagonist; pIC50 8.1; human; PMID 25100568)
- A425619 (channel blocker, selective; pIC50 8.3; human; PMID 15837819)
- A778317 (channel blocker, selective; pIC50 8.3; human; PMID 17660385)
- AMG 9810 (channel blocker, inhibition; pIC50 7.8; human; PMID 15615864)
- AMG517 (channel blocker, selective; pIC50 9.0; human; PMID 20307063)
- AMG628 (channel blocker, selective; pIC50 8.4; rat; PMID 17585751)
- BCTC (channel blocker, antagonist, non-selective; pIC50 7.5; human; PMID 24055075)
- BCTC (channel blocker, antagonist; pIC50 7.5; rat; PMID 12721338)
- JNJ17203212 (channel blocker, antagonist, selective; pIC50 7.8; human; PMID 15771431)
- JYL1421 (channel blocker, antagonist, selective; pIC50 8.0; rat; PMID 12237342)
- NADA (channel blocker, non-selective; human)
- SB366791 (channel blocker, selective; pIC50 8.2; human; PMID 14654105)
- SB452533 (channel blocker, antagonist, selective; pKB 7.7; human)
- SB705498 (channel blocker, antagonist, selective; pIC50 7.1; human; PMID 17392405)
- [125I]resiniferatoxin (channel blocker, antagonist; pIC50 8.4; rat; PMID 11125018)
- [3H]A778317 (channel blocker, non-selective; pKd 8.5; human; PMID 17660385)
- agatoxin 489 (channel blocker, inhibition; pKi 6.5; rat; PMID 16300403)
- allicin (channel blocker, non-selective; human)
- capsazepine (channel blocker, antagonist; pIC50 6.7; rat; PMID 11226139)
- capsazepine (channel blocker, antagonist, non-selective; pIC50 7.4; human; PMID 11226139)
- mavatrep (channel blocker, antagonist; pIC50 7.6; human; PMID 25850459)
- mavatrep (channel blocker, antagonist; pIC50 7.7; rat; PMID 25850459)
- ruthenium red (channel blocker, antagonist; pIC50 6.7; rat; PMID 11226139)
- ruthenium red (channel blocker, antagonist; pIC50 7.0; human; PMID 11226139)
- ruthenium red (channel blocker, non-selective; pIC50 6.7-7.0; human)
- AZD1386 (inhibitor, inhibition; pIC50 7.6; human)

Rank order of potency: NO-mediated cysteine S-nitrosylation|depolarization (V½ ~ 0 mV at 35°C), noxious heat (> 43°C at pH 7.4) (Human)
Rank order of potency: NO-mediated cysteine S-nitrosylation|depolarization (V½ ~ 0 mV at 35°C), noxious heat (> 43°C at pH 7.4) (Rat)

Target: TRPV1
Family: Transient Receptor Potential channels (TRP)
Genes: human TRPV1; mouse Trpv1; rat Trpv1